5-(3-((3-(5-methoxybenzisoxazol-3-yl)benzimidazol-1-yl)methyl)phenyl)-5-methyloxazolidinedione
organism not stated, Comparative Toxicogenomics Database, MeSH C570539

Interactions in context:
- 5-(3-((3-(5-methoxybenzisoxazol-3-yl)benzimidazol-1-yl)methyl)phenyl)-5-methyloxazolidinedione analog binds to and results in increased activity of MED1 protein (PMID 22070604)
- 5-(3-((3-(5-methoxybenzisoxazol-3-yl)benzimidazol-1-yl)methyl)phenyl)-5-methyloxazolidinedione analog binds to and results in increased activity of PPARGC1A protein (PMID 22070604)
